Pathway: pectin degradation
Organism: Yersinia pestis (strain Pestoides F)

Class: Glycan metabolism

Sub-pathway: 2-dehydro-3-deoxy-D-gluconate from pectin
Step 4 of 5: 4-deoxy-L-threo-5-hexosulose-uronate ketol-isomerase, gene kduI (YPDSF_1723), UniProt A4TLE6, EC 5.3.1.17
  5-dehydro-4-deoxy-D-glucuronate = 3-deoxy-D-glycero-2,5-hexodiulosonate [RHEA:23896]
  Cofactors: Zn(2+)
  Function: Catalyzes the isomerization of 5-dehydro-4-deoxy-D-glucuronate to 3-deoxy-D-glycero-2,5-hexodiulosonate.
  Evidence for the pathway: by sequence model
